Organism: Escherichia coli (strain ATCC 8739 / DSM 1576 / NBRC 3972 / NCIMB 8545 / WDCM 00012 / Crooks)

Member: N-acetylmuramic acid 6-phosphate etherase, gene murQ (EcolC_1251), UniProt B1IX44, EC 4.2.1.126
  N-acetyl-D-muramate 6-phosphate + H2O = N-acetyl-D-glucosamine 6-phosphate + (R)-lactate [RHEA:26410]
  Function: Specifically catalyzes the cleavage of the D-lactyl ether substituent of MurNAc 6-phosphate, producing GlcNAc 6-phosphate and D-lactate. Together with AnmK, is also required for the utilization of anhydro-N-acetylmuramic acid (anhMurNAc) either imported from the medium or derived from its own cell wall murein, and thus plays a role in cell wall recycling.
  Evidence for the pathway: by sequence model
Regulator: HTH-type transcriptional regulator MurR, gene murR (EcolC_1252), UniProt B1IX45
  Function: Represses the expression of the murPQ operon involved in the uptake and degradation of N-acetylmuramic acid (MurNAc). Binds to two adjacent inverted repeats within the operator region. MurNAc 6-phosphate, the substrate of MurQ, is the specific inducer that weakens binding of MurR to the operator.

Pathway: N-acetylmuramate degradation (amino-sugar metabolism) in Escherichia coli (strain ATCC 8739 / DSM 1576 / NBRC 3972 / NCIMB 8545 / WDCM 00012 / Crooks).
